Nidifidienol
KEGG compound C17117

[Properties]
  Formula: C15H22BrClO
  Exact mass: 332.0543
  Mol weight: 333.69

[Cross-references]
  CAS: 55890-19-2
  PubChem: 135626083
  KNApSAcK: C00021597
